MNXR94791: Ketogluconate transport via diffusion extracellular to periplasm

Reaction: 2-dehydro-D-gluconate [side 1] = 2-dehydro-D-gluconate [side 2]
Mass and charge balanced. Transport between compartments.
Compounds:
- 2-dehydro-D-gluconate (MNXM582; chebi:16808), C6H9O7, charge -1, SMILES O=C([O-])C(=O)[C@@H](O)[C@H](O)[C@H](O)CO

The same reaction in each source database:
- BiGG 2DHGLCNtex (Ketogluconate transport via diffusion extracellular to periplasm): 2-Dehydro-D-gluconate [periplasm] = 2-Dehydro-D-gluconate [extracellular]
- BiGG EX_2dhglcn_e (EX 2dhglcn LPAREN e RPAREN): 2-Dehydro-D-gluconate [model boundary] = 2-Dehydro-D-gluconate [extracellular]
- ModelSEED rxn12784 (ketogluconate transport via diffusion (extracellular to periplasm); 2DHGLCNtex; ketogluconate transport via diffusion): 2-Dehydro-D-gluconate [inside] = 2-Dehydro-D-gluconate [outside]
- ModelSEED rxn13791 (2-dehydro-D-gluconate transport (irreversible); 2DHGLCNti; ketogluconate transport via diffusion): 2-Dehydro-D-gluconate [outside] = 2-Dehydro-D-gluconate [inside]
